# O1a-O2a:*-C1a:C1c-C1c
KEGG reaction class RC01746 (atom-type changes at the reaction centre, the different atoms and the matched atoms)

Substrate-product pairs
  Rifamycin / 27-O-Demethylrifamycin SV

Reactions
  S-Adenosyl-L-methionine + 27-O-Demethylrifamycin SV <=> S-Adenosyl-L-homocysteine + Rifamycin (R06998)

Pathways
  Biosynthesis of ansamycins (rn01051)
  Biosynthesis of secondary metabolites (rn01110)

Orthologs
  27-O-demethylrifamycin SV methyltransferase [EC:2.1.1.315] (K15467)
